Organism: Arabidopsis thaliana
Source: PlantGSEA

Genes (50):
AT1G29420, CPN60B, AT3G12830, KNAT2, AT2G18010, NCED2, AT2G30840, GASA4, PIN3, IAA19, SAUR28, CKX2, STY1, SAUR27, AT1G29460, SAUR24, AT2G30810, IAA11, AT2G18420, PR1, SAUR22, GASA6, RD20, IAA7, PIN4,
SAUR19, XTH4, ACS4, GAI, BZR1, AT4G34810, AT1G77330, PRB1, IAA34, ACS8, MP, AT1G29450, OBP1, AT2G21220, IAA29, AT4G12410, DFL1, AAO2, SAUR36, ARR3, AT1G29430, AT4G38860, RR16, LOX2, PR4

Set: EHLTING_HORMONE_1H_DBM-FEEDING_DN
Downwnregulated by 1hr hormone related genes affected by DBM feeding. (TableS2a PubmedID:18400103)
Collection: Literature
